Curated chemical-gene interactions, Comparative Toxicogenomics Database
Organism: Aedes aegypti

Interactions in context:
- PARA protein affects the susceptibility to the compound (PMID 29064635)

Compound: acrinathrin (MeSH C119568)
